Phosphatidylcholines
Rattus norvegicus, Comparative Toxicogenomics Database, MeSH D010713

Phosphatidylcholines results in increased activity of protein:
- Cyp7a1, Hmgcr (PMID 12559476)

Phosphatidylcholines results in decreased activity of protein:
- Acat1 (PMID 12559476)

Interactions in context:
- [Silybin co-treated with Phosphatidylcholines co-treated with Vitamin E] inhibits the reaction [Dimethylnitrosamine results in increased expression of COL1A1 mRNA] (PMID 16169303)
- [Silybin co-treated with Phosphatidylcholines co-treated with Vitamin E] inhibits the reaction [Dimethylnitrosamine results in increased expression of MMP2 mRNA] (PMID 16169303)
- PAFAH1B1 protein promotes the reaction [Terbutaline results in increased secretion of Phosphatidylcholines] (PMID 12013527)
- PAFAH1B1 protein promotes the reaction [Tetradecanoylphorbol Acetate results in increased secretion of Phosphatidylcholines] (PMID 12013527)
- PAFAH1B1 protein results in increased secretion of Phosphatidylcholines (PMID 12013527)
- [Silybin co-treated with Phosphatidylcholines co-treated with Vitamin E] inhibits the reaction [Dimethylnitrosamine results in increased expression of TGFB1 mRNA] (PMID 16169303)
- [Silybin co-treated with Phosphatidylcholines co-treated with Vitamin E] inhibits the reaction [Dimethylnitrosamine results in increased expression of TIMP1 mRNA] (PMID 16169303)

Effects on cell and tissue processes:
- Phosphatidylcholines inhibits the reaction [[Protons co-treated with enkephalinamide-Met, Ala(2)-] results in decreased activation of adenylate cyclase activity], in Corpus Striatum, Subcellular Fractions (PMID 6094742)
- Phosphatidylcholines inhibits the reaction [Protons inhibits the reaction [Sodium Fluoride results in increased activation of adenylate cyclase activity]], in Brain, Subcellular Fractions (PMID 6094742)
- [Cantharidin affects glycerophospholipid metabolic process] which affects the abundance of Phosphatidylcholines, in Liver (PMID 39551422)
- [[Dietary Sucrose co-treated with lard] affects glycerophospholipid metabolic process] which results in decreased abundance of Phosphatidylcholines, in Serum (PMID 32581811)
- Fatty Acids, Omega-3 inhibits the reaction [Folic Acid promotes the reaction [[Vitamin B 12 deficiency affects glycerophospholipid metabolic process] which results in increased abundance of Phosphatidylcholines]], in Placenta, Membranes (PMID 25003120)
- Folic Acid promotes the reaction [[Vitamin B 12 deficiency affects glycerophospholipid metabolic process] which results in increased abundance of Phosphatidylcholines], in Placenta, Membranes (PMID 25003120)
- nuciferine inhibits the reaction [[[Dietary Sucrose co-treated with lard] affects glycerophospholipid metabolic process] which results in decreased abundance of Phosphatidylcholines], in Serum (PMID 32581811)
- [Vitamin B 12 deficiency affects glycerophospholipid metabolic process] which results in increased abundance of Phosphatidylcholines, in Placenta, Membranes (PMID 25003120)
- [Glyphosate results in decreased lipid homeostasis] which results in increased abundance of Phosphatidylcholines, in Serum (PMID 27916585)
- [Tobacco Smoke Pollution affects lipid homeostasis] which affects the abundance of Phosphatidylcholines, in Liver (PMID 29545142)
- [Tobacco Smoke Pollution affects lipid homeostasis] which results in decreased abundance of Phosphatidylcholines, in Serum (PMID 29545142)
- [Tobacco Smoke Pollution affects lipid homeostasis] which results in increased abundance of Phosphatidylcholines, in Lung (PMID 29545142)
- [1,2-bis(2,4,6-tribromophenoxy)ethane affects lipid metabolic process] which affects the abundance of Phosphatidylcholines, in Serum (PMID 38969211)
- [[Aluminum Chloride co-treated with Galactose] affects lipid metabolic process] which affects the abundance of Phosphatidylcholines, in Hippocampus (PMID 36683009)
- [bis(2-ethylhexyl) 2,3,4,5-tetrabromophthalate affects lipid metabolic process] which affects the abundance of Phosphatidylcholines, in Serum (PMID 38969211)
- [bisphenol A affects lipid metabolic process] which results in increased abundance of Phosphatidylcholines, in Liver (PMID 36597173)
- cyanidin-3-O-beta-glucopyranoside inhibits the reaction [[bisphenol A affects lipid metabolic process] which results in increased abundance of Phosphatidylcholines], in Liver (PMID 36597173)
- [daidzein affects lipid metabolic process] which results in decreased abundance of Phosphatidylcholines, in Plasma (PMID 39954026)
- NAD inhibits the reaction [Phosphatidylcholines analog results in increased membrane lipid catabolic process], in Microsomes, Liver (PMID 6860707)
- NADP inhibits the reaction [Phosphatidylcholines analog results in increased membrane lipid catabolic process], in Microsomes, Liver (PMID 6860707)
- Phosphatidylcholines analog results in increased membrane lipid catabolic process, in Microsomes, Liver (PMID 6860707)
- [Sodium Fluoride affects metabolic process] which results in increased abundance of Phosphatidylcholines, in Serum (PMID 34089294)
- [bisphenol A results in increased negative regulation of phosphatidylcholine biosynthetic process] which results in decreased abundance of Phosphatidylcholines, in Liver, Hepatocytes (PMID 38029875)
- [triclocarban affects phospholipid biosynthetic process] which affects the abundance of Phosphatidylcholines, in Liver (PMID 31576746)
- [Lidocaine affects phospholipid metabolic process] which results in increased abundance of Phosphatidylcholines, in Schwann Cells, Cell Line, Transformed (PMID 39580065)
- [triptolide affects phospholipid metabolic process] which results in decreased abundance of Phosphatidylcholines, in Kidney (PMID 32519852)
- [4-(N-methyl-N-nitrosamino)-1-(3-pyridyl)-1-butanone results in increased positive regulation of phospholipase A2 activity] which results in decreased abundance of Phosphatidylcholines, in Lung (PMID 24835565)
- [N'-nitrosonornicotine results in increased positive regulation of phospholipase A2 activity] which results in decreased abundance of Phosphatidylcholines, in Lung (PMID 24835565)
- [Estradiol results in increased positive regulation of phospholipid metabolic process] which results in increased abundance of Phosphatidylcholines, in Serum (PMID 29454887)
- [Caffeine affects regulation of metabolic process] which results in decreased abundance of Phosphatidylcholines, in Serum (PMID 31568846)
